Fenoprofen calcium (JAN/USP)
KEGG drug D00968
Also called: Nalfon (TN)

Properties:
* Formula: (C15H13O3)2. Ca. 2H2O
* Exact mass: 558.1567
* Mol weight: 558.63

Efficacy:
* Analgesic, Anti-inflammatory, COX inhibitor

Diseases:
* Rheumatoid arthritis

Targets:
* PTGS1 (COX1)
* PTGS2 (COX2)

Pathways of the targets:
* Arachidonic acid metabolism (hsa00590)

Class:
* Anti-inflammatory
* DG01504  Nonsteroidal anti-inflammatory drug (NSAID)
* DG01908  Anti-inflammatory drug, propionic acid derivative

Classification:
* Anatomical Therapeutic Chemical (ATC) classification > M MUSCULO-SKELETAL SYSTEM > M01 ANTIINFLAMMATORY AND ANTIRHEUMATIC PRODUCTS > M01A ANTIINFLAMMATORY AND ANTIRHEUMATIC PRODUCTS, NON-STEROIDS > M01AE Propionic acid derivatives > M01AE04 Fenoprofen
* USP drug classification > Analgesics > Nonsteroidal Anti-inflammatory Drugs > Fenoprofen
* Drug groups > Anti-inflammatory > DG01504  Nonsteroidal anti-inflammatory drug (NSAID) > DG01908  Anti-inflammatory drug, propionic acid derivative > DG00754  Fenoprofen
* Drug classes > Anti-inflammatory > DG01504  Nonsteroidal anti-inflammatory drug (NSAID)
* Target-based classification of drugs > Enzymes > Oxidoreductases (EC1) > Prostaglandin synthase > PTGS1 (COX1)
* Target-based classification of drugs > Enzymes > Oxidoreductases (EC1) > Prostaglandin synthase > PTGS2 (COX2)

Comment:
* Propionic acid derivative
* ATC code: M01AE04
* Chemical structure group: DG00754
* Product (DG00754): D00968<US>

Cross-references:
* CAS: 53746-45-5
* PubChem: 7848031
* ChEBI: 5005
* LigandBox: D00968
* NIKKAJI: J2.207.098C
